# monoterpenol beta-glucosyltransferase
EC 2.4.1.127
Class: Transferases > Glycosyltransferases > Hexosyltransferases
Systematic name: UDP-glucose:(-)-menthol O-beta-D-glucosyltransferase
Also called: uridine diphosphoglucose-monoterpenol glucosyltransferase; UDPglucose:monoterpenol glucosyltransferase

Reaction:
* UDP-glucose + (-)-menthol = UDP + (-)-menthyl O-beta-D-glucoside

Reactions in KEGG:
* UDP-glucose + (-)-Menthol <=> UDP + (-)-Menthyl O-beta-D-glucoside (R02179)

Substrates:
* UDP-glucose; (-)-menthol

Products:
* UDP; (-)-menthyl O-beta-D-glucoside

Comment:
* (+)-Neomenthol can also act as acceptor.

History:
* EC 2.4.1.127 created 1984

References:
* Fleuriet A et al. Partial purifiction and some properties of a hydroxycinnamoyl glucosyltransferase from tomato fruits. Z Naturforsch C: Biosci 35:967-972 (1980)
